Investigating the molecular mechanism of iguratimod act on SLE using network pharmacology and molecular docking analysis
Investigating the molecular mechanism of iguratimod act on SLE using network pharmacology and molecular docking analysis. Huiqiong Zeng, et al. Front Bioinform. 2022;2:932114. PMC9580962, F4

Pictures of KEGG gene pathway is displayed. (A) FoxO signaling pathway; (yellow node) genes existing in this IGU and SLE network. (B) PI3K/AKT signaling pathway; (purple edge) road map of genes associated with our network. (C) The MAPK signaling pathway; (purple edge) road map of genes associated with our network. (D) Chemokine signaling pathway; (purple edge) road map of genes associated with our network.
